A compound

[Properties]
  Formula: C3H7NO2
  Exact mass: 89.0477
  Mol weight: 89.09

[Reactions]
  alpha-Aminopropiononitrile + 2 H2O <=> this compound + Ammonia (R03542, EC 3.5.5.1)
  Glycolaldehyde + 2-Oxobutanoate + this compound <=> Pyridoxine (R05840)

[Pathways]
  Cyanoamino acid metabolism (map00460)
  Metabolic pathways (map01100)

[Classification]
  Risk category of Japanese OTC drugs > Third-class OTC drugs > Inorganic and organic chemicals > L-Alanine

The compound described above: Alanine
KEGG compound C01401
Also called: 2-Aminopropionic acid; 2-Aminopropanoic acid

[Comment]
  D-Alanine
  L-Alanine

[Cross-references]
  CAS: 302-72-7
  PubChem: 4590
  ChEBI: 16449
  J-GLOBAL: J44.439A
